Organism: Homo sapiens
EC: 2.7.10.2
Location: Cell membrane; Cytoplasm
General function: Involved in binding
Specific function: Involved in calcium induced regulation of ion channel and activation of the map kinase signaling pathway. May represent an important signaling intermediate between neuropeptide activated receptors or neurotransmitters that increase calcium flux and the downstream signals that regulate neuronal activity. Interacts with the SH2 domain of Grb2. May phosphorylate the voltage-gated potassium channel protein Kv1.2. Its activation is highly correlated with the stimulation of c-Jun N-terminal kinase activity. Involved in osmotic stress-dependent SNCA 'Tyr-125' phosphorylation
Domains: Pkinase_Tyr (PF07714), FERM_M (PF00373), Focal_AT (PF03623)

## Associated metabolites
Calcium; Adenosine triphosphate; ADP; LysoPA(0:0/16:0); LysoPA(0:0/18:0); LysoPA(0:0/18:1(9Z)); LysoPA(0:0/18:2(9Z,12Z)); LysoPA(16:0/0:0); LysoPA(18:0/0:0); LysoPA(18:1(9Z)/0:0); LysoPA(18:2(9Z,12Z)/0:0); LysoPA(O-18:0/0:0); LysoPA(P-16:0/0:0); Leflunomide (PMID 19149483, 17604599, 17103252); Genistein (PMID 17139284, 17016423)

## Gene Ontology
Component: intracellular non-membrane-bounded organelle; non-membrane-bounded organelle; plasma membrane part; membrane part; cytoskeleton; cell junction; anchoring junction; adherens junction; cell-substrate adherens junction; organelle; focal adhesion; cell part
Function: protein tyrosine kinase activity; protein kinase activity; molecular transducer activity; binding; catalytic activity; transferase activity; transferase activity, transferring phosphorus-containing groups; kinase activity; nucleoside binding; purine nucleoside binding; adenyl nucleotide binding; adenyl ribonucleotide binding; atp binding; protein binding; signal transducer activity
Process: cellular component assembly; phosphate metabolic process; metabolic process; phosphorus metabolic process; protein amino acid phosphorylation; protein complex assembly; cellular component organization or biogenesis; cellular metabolic process; phosphorylation; cellular component organization; signal complex assembly; cellular protein complex assembly; macromolecular complex assembly

## References
PMID 15489334, PMID 18691976, PMID 19369195, PMID 18088087, PMID 18083107, PMID 19534553, PMID 16421571, PMID 17389395, PMID 17344846, PMID 17192257, PMID 9422762, PMID 12522270, PMID 7544443, PMID 8838818, PMID 7673154, PMID 7499242, PMID 9545257, PMID 10022920, PMID 11493697, PMID 12893833

Protein: Protein-tyrosine kinase 2-beta (gene PTK2B, UniProt Q14289, HMDBP01425, locus 8p21.1); also called CADTK, CAK-beta, Calcium-dependent tyrosine kinase, Cell adhesion kinase beta, FADK 2, Focal adhesion kinase 2, Proline-rich tyrosine kinase 2, RAFTK, Related adhesion focal tyrosine kinase